Curated chemical-gene interactions, Comparative Toxicogenomics Database
Organism: Homo sapiens

Interactions in context:
- the compound results in decreased activity of and affects the localization of GBA1 protein (PMID 21250698)

Compound: eliglustat (MeSH C522917)
